Enzyme: Transferred to 3.4.17.1
EC 3.4.2.1
Class: Hydrolases > Acting on peptide bonds (peptidases) > Peptidyl-amino-acid hydrolases (deleted sub-subclass)

Comment:
Transferred entry: carboxypeptidase A. Now EC 3.4.17.1, carboxypeptidase A

History:
EC 3.4.2.1 created 1961, deleted 1972
